Organism: Bordetella petrii (strain ATCC BAA-461 / DSM 12804 / CCUG 43448 / CIP 107267 / Se-1111R)

Sub-pathway: nicotinate D-ribonucleotide from nicotinate
Step 1 of 1: Nicotinate phosphoribosyltransferase, gene pncB (Bpet1730), UniProt A9IIC5, EC 6.3.4.21
  5-phospho-alpha-D-ribose 1-diphosphate + nicotinate + ATP + H2O = nicotinate beta-D-ribonucleotide + ADP + phosphate + diphosphate [RHEA:36163]
  Function: Catalyzes the synthesis of beta-nicotinate D-ribonucleotide from nicotinate and 5-phospho-D-ribose 1-phosphate at the expense of ATP.
  Evidence for the pathway: by sequence model

Sub-pathway: deamido-NAD(+) from nicotinate D-ribonucleotide
Step 1 of 1: Probable nicotinate-nucleotide adenylyltransferase, gene nadD (Bpet3102), UniProt A9ITN0, EC 2.7.7.18
  nicotinate beta-D-ribonucleotide + ATP + H(+) = deamido-NAD(+) + diphosphate [RHEA:22860]
  Evidence for the pathway: by sequence model

Pathway: NAD(+) biosynthesis (cofactor biosynthesis) in Bordetella petrii (strain ATCC BAA-461 / DSM 12804 / CCUG 43448 / CIP 107267 / Se-1111R).
